Myosin regulatory light chain 12A (gene MYL12A, UniProt P19105, HMDBP02840, locus 18p11.31); also called MLC-2B, Myosin RLC, Myosin regulatory light chain 2, nonsarcomeric, Myosin regulatory light chain MRLC3

Organism: Homo sapiens
General function: Involved in calcium ion binding
Specific function: Myosin regulatory subunit that plays an important role in regulation of both smooth muscle and nonmuscle cell contractile activity via its phosphorylation. Implicated in cytokinesis, receptor capping, and cell locomotion
Domains: efhand (PF00036)

Associated metabolites:
Calcium

Gene Ontology:
Function: ion binding; cation binding; metal ion binding; calcium ion binding; binding

References:
PMID 15489334, PMID 19690332, PMID 17924679, PMID 2216787